Text mining of the figure suggests these Homo sapiens genes: MYD88, TLR2, TLR1, TLR6, TAB1, TAB2, IRAK2, IRAK4, TRAF6, TLR4, TRAF3, IRF7, IRF3, TLR5, TLR7, TLR8, TLR9, TLR3
Text mining of the figure suggests these Mus musculus genes: Myd88, Tlr2, Tlr1, Tlr6, Tab1, Tab2, Irak2, Irak4, Traf6, Tlr4, Traf3, Irf7, Irf3, Tlr5, Tlr7, Tlr8, Tlr9, Tlr3

Caption: Intracellular signal transduction of TLR family. All TLRs except TLR3 recruit MyD88 to activate IRAK complex and TRAF6, which acts on TAK1 to initiate downstream MAPK, NF-κB, IRF5, and IRF7, leading to the production of inflammatory cytokines and IFNs. TRAF6 also activates TBK1-IKKε-IRF3 axis to induce IFNs; yet, this signaling pathway is TRAF3-dependent. TLR3 particularly recruits TRIF to initiate downstream pathways through the activation of TRAF6 and TRAF3. TLR4 initiates signal via both MyD88-dependent and MyD88-independent pathways. TLR, Toll-like receptor; TRAF6, tumor necrosis factor receptor-associated factor 6; TAK1, transforming growth factor β-activated kinase 1, MAPK, mitogen-activated protein kinase; NF-κB, nuclear factor kappa-B; IRF, interferon regulatory factor; IFN, interferon; TRIF, TIR-domain-containing adaptor-inducing interferon-β; TIR, Toll receptor/interleukin (IL)-1 receptor.
Paper: Toll-Like Receptors Regulate the Development and Progression of Renal Diseases. Minghui Liu, et al. Kidney Dis (Basel). 2021 Jan;7(1):14-23. PMC7879300, F1
Pathway figure: Toll-Like Receptors Regulate the Development and Progression of Renal Diseases
